MNXR161022: Phospholipase A2 (18:0/18:3(6Z,9Z,12Z)) (phosphatidylethanolamine)

Reaction: Phosphatidylethanolamine(18:0/18:3(6Z,9Z,12Z)) + H2O = (6Z,9Z,12Z)-octadecatrienoate + 1-octadecanoyl-sn-glycero-3-phosphoethanolamine
Not balanced or not checked.
Compounds:
- Phosphatidylethanolamine(18:0/18:3(6Z,9Z,12Z)) (MNXM1093871; biggM:pe180183n6)
- H2O (WATER; mnx:WATER), H2O, charge 0, SMILES [H]O[H]
- (6Z,9Z,12Z)-octadecatrienoate (MNXM3995; chebi:32391), C18H29O2, charge -1, SMILES CCCCC/C=C\C/C=C\C/C=C\CCCCC(=O)[O-]
- 1-octadecanoyl-sn-glycero-3-phosphoethanolamine (MNXM722840; chebi:75036), C23H48NO7P, charge 0, SMILES CCCCCCCCCCCCCCCCCC(=O)OC[C@@H](O)COP(=O)([O-])OCC[NH3+]

The same reaction in each source database:
- BiGG PLA2PE_STC_GLNA_c (Phospholipase A2 (18:0/18:3(6Z,9Z,12Z)) (phosphatidylethanolamine)): H+ + Gamma-linolenic acid + 1-Acyl-sn-glycero-3-phosphoethanolamine (n-C18:0) = H2O H2O + Phosphatidylethanolamine(18:0/18:3(6Z,9Z,12Z))
